Automatic matches of the figure's words to Homo sapiens gene names (unchecked): SMAD3, SMAD2, SMAD4, TGFB1, CTNNB1
Automatic matches of the figure's words to Mus musculus gene names (unchecked): Smad3, Smad2, Smad4, Tgfb1, Ctnnb1

Caption: Hypothetical diagram summarizing the pathogenesis of human PKD hearts. We hypothesize that hearts from PKD patients are infiltrated by macrophages secreting local TGF-β1 Subsequent activation of TGF-β1 receptor results in overexpression of pSMAD3 and β-catenin. Translocation of pSMAD3 and β-catenin to the myocyte nucleus further substantiate the fibrotic pathway activation. The over-expression of TGF-β1 receptor further exacerbates the activation of fibrotic pathways resulting in hypertrophy characterized by increases in myocyte/nucleus size and perivascular/interstitial fibrosis
Paper: Hypertrophic and fibrotic human PKD hearts are associated with macrophage infiltration and abnormal TGF-β1 signaling. Farideh Amirrad, et al. Cell Tissue Res. ;391(1):189-203. PMC10100231, F7
Pathway figure: Hypertrophic and fibrotic human PKD hearts are associated with macrophage infiltration and abnormal TGFB1 signaling
